MNXR161220: Phospholipid: diacylglycerol acyltransferase (16:1(9Z)/20:4(5Z,8Z,11Z,14Z)/16:0)

Reaction: 1,2-Diacyl-sn-glycerol(16:1(9Z)/20:4(5Z,8Z,11Z,14Z)) + 1,2-dihexadecanoyl-sn-glycero-3-phosphoethanolamine = Triacylglycerol (16:1(9Z)/20:4(5Z,8Z,11Z,14Z)/16:0) + 1-hexadecanoyl-sn-glycero-3-phosphoethanolamine
Not balanced or not checked.
Compounds:
- 1,2-Diacyl-sn-glycerol(16:1(9Z)/20:4(5Z,8Z,11Z,14Z)) (MNXM1091528; biggM:12dgr1619Z204n6)
- 1,2-dihexadecanoyl-sn-glycero-3-phosphoethanolamine (MNXM32178; chebi:73005), C37H74NO8P, charge 0, SMILES CCCCCCCCCCCCCCCC(=O)OC[C@H](COP(=O)([O-])OCC[NH3+])OC(=O)CCCCCCCCCCCCCCC
- Triacylglycerol (16:1(9Z)/20:4(5Z,8Z,11Z,14Z)/16:0) (MNXM1094199; biggM:tag1619Z204n6160)
- 1-hexadecanoyl-sn-glycero-3-phosphoethanolamine (MNXM32511; chebi:73004), C21H44NO7P, charge 0, SMILES CCCCCCCCCCCCCCCC(=O)OC[C@@H](O)COP(=O)([O-])OCC[NH3+]

The same reaction in each source database:
- BiGG PLDAGAT_HDE_ARA_PALM_PE_10_c (Phospholipid: diacylglycerol acyltransferase (16:1(9Z)/20:4(5Z,8Z,11Z,14Z)/16:0)): 1-Acyl-sn-glycero-3-phosphoethanolamine (n-C16:0) + Triacylglycerol (16:1(9Z)/20:4(5Z,8Z,11Z,14Z)/16:0) = Phosphatidylethanolamine (dihexadecanoyl, n-C16:0) + 1,2-Diacyl-sn-glycerol(16:1(9Z)/20:4(5Z,8Z,11Z,14Z))
